Enzyme: IRAK1
Organism: Homo sapiens
Modification: phosphorylation
Protein name: Interleukin-1 receptor-associated kinase 1

Substrates and sites (the sources may list a subunit or partner of the modifying enzyme):
1. GLIPR2: Ser58 [RLIMS-P, SIGNOR, Sparser; PMID 25544559, 26678074]
2. IRAK1: Thr66 [HPRD, KEA, PhosphoSite, SIGNOR; PMID 12138165]; Thr209 [KEA, PhosphoSite, SIGNOR, phosphoELM; PMID 14625308]; Ser376 [HPRD, KEA, PhosphoSite, SIGNOR, phosphoELM; PMID 11960013]; Thr387 [HPRD, KEA, PhosphoSite, RLIMS-P, SIGNOR, phosphoELM; PMID 11960013, 14625308, 25452754]
3. PELI1: Ser70 [PhosphoSite]; Ser76 [PhosphoSite, SIGNOR; PMID 12496252, 19264966]; Ser78 [PhosphoSite, SIGNOR; PMID 12496252, 19264966]; Thr80 [PhosphoSite, SIGNOR; PMID 19264966]; Ser82 [PhosphoSite, SIGNOR; PMID 12496252, 19264966]; Thr86 [PhosphoSite, SIGNOR; PMID 12496252, 19264966]; Ser125 [PhosphoSite]; Thr127 [PhosphoSite]; Thr288 [PhosphoSite, SIGNOR; PMID 12496252, 19264966]; Ser293 [PhosphoSite, SIGNOR; PMID 12496252, 19264966]
4. PELI2: Thr290 [PhosphoSite]
5. STAT3: Ser726 [KEA; PMID 10446219, 10521505, 11335711, 11350938, 12576423, 12763138, 14551213, 15465816, 9343414, 9872331]; Ser727 [HPRD, KEA, PhosphoSite, REACH, SIGNOR, Sparser, phosphoELM; PMID 10446219, 10521505, 11335711, 11350938, 12576423, 12763138, 14551213, 15465816, 9343414, 9872331, 19380824]